Reaction: 3 CO2 (MNXM13) + 6 NADP(+) (MNXM5) + Octanoyl-ACP (MNXM728540) + 3 ACP (MNXM740696) + 3 H2O (WATER) = Acetyl-ACP (MNXM727677) + 3 Malonyl-acyl-carrierprotein- (MNXM731940) + 6 NADPH (MNXM738702)
Not balanced or not checked.
Compounds:
- CO2 (MNXM13; chebi:16526), CO2, charge 0, SMILES O=C=O
- NADP(+) (MNXM5; chebi:58349), C21H25N7O17P3, charge -3, SMILES NC(=O)C1=CC=C[N+]([C@@H]2O[C@H](COP(=O)([O-])OP(=O)([O-])OC[C@H]3O[C@@H](N4C=NC5=C4N=CN=C5N)[C@H](OP(=O)([O-])[O-])[C@@H]3O)[C@@H](O)[C@H]2O)=C1
- Octanoyl-ACP (MNXM728540; seedM:cpd11470)
- ACP (MNXM740696; seedM:cpd11493)
- H2O (WATER; mnx:WATER), H2O, charge 0, SMILES [H]O[H]
- Acetyl-ACP (MNXM727677; seedM:cpd11494)
- Malonyl-acyl-carrierprotein- (MNXM731940; seedM:cpd11492)
- NADPH (MNXM738702; chebi:57783), C21H26N7O17P3, charge -4, SMILES NC(=O)C1=CN([C@@H]2O[C@H](COP(=O)([O-])OP(=O)([O-])OC[C@H]3O[C@@H](N4C=NC5=C4N=CN=C5N)[C@H](OP(=O)([O-])[O-])[C@@H]3O)[C@@H](O)[C@H]2O)C=CC1

The same reaction in each source database:
- ModelSEED: 6 NADPH + 6 H+ + 3 Malonyl-acyl-carrierprotein- + Acetyl-ACP = 3 H2O + 6 NADP + 3 CO2 + Octanoyl-ACP + 3 ACP

Names: fatty acyl-ACP synthase (n-C8:0ACP), mitochondrial, lumped reaction; FAS80ACPm_L; fatty acyl-ACP synthase (n-C8:0ACP), lumped reaction

Source identifiers: ModelSEED rxn09422
MetaNetX MNXR136014
